Kinetic measurements of one enzymatic reaction
Arabidopsis thaliana: glycine transaminase (EC 2.6.1.4). Source: Alanine aminotransferase homologs catalyze the glutamate:glyoxylate aminotransferase reaction in peroxisomes of Arabidopsis (PMID 12529529).
  reverse direction; tissue leaf; rate law Michaelis-Menten; pH 7.5, 25 °C; concentration(Glyoxylate) 0.005 M, concentration(L-Glutamate) 0.0005 to 0.1 M, Km(L-Glutamate) 0.003 M
  reverse direction; tissue leaf; rate law Michaelis-Menten; pH 7.5, 25 °C; concentration(Glyoxylate) 2.5e-05 to 0.005 M, Km(Glyoxylate) 0.00027 M, concentration(L-Glutamate) 0.01 M
Arabidopsis thaliana: glycine transaminase (EC 2.6.1.4), GGAT1 (Q9LR30). Source: Alanine aminotransferase homologs catalyze the glutamate:glyoxylate aminotransferase reaction in peroxisomes of Arabidopsis (PMID 12529529).
  reverse direction; rate law Michaelis-Menten; recombinant; pH 7.5, 25 °C; concentration(L-Glutamate) 0.0005 to 0.1 M, concentration(Glyoxylate) 0.005 M, Km(L-Glutamate) 0.00197 M
  reverse direction; rate law Michaelis-Menten; recombinant; pH 7.5, 25 °C; concentration(Glyoxylate) 2.5e-05 to 0.005 M, concentration(L-Glutamate) 0.01 M, Km(Glyoxylate) 0.00021 M
Arabidopsis thaliana: glycine transaminase (EC 2.6.1.4), GGAT2 (Q9S7E9). Source: Alanine aminotransferase homologs catalyze the glutamate:glyoxylate aminotransferase reaction in peroxisomes of Arabidopsis (PMID 12529529).
  reverse direction; rate law Michaelis-Menten; recombinant; pH 7.5, 25 °C; concentration(L-Glutamate) 0.0005 to 0.1 M, concentration(Glyoxylate) 0.005 M, Km(L-Glutamate) 0.00332 M
  reverse direction; rate law Michaelis-Menten; recombinant; pH 7.5, 25 °C; concentration(Glyoxylate) 2.5e-05 to 0.005 M, concentration(L-Glutamate) 0.01 M, Km(Glyoxylate) 0.00014 M
Homo sapiens: kynurenine---oxoglutarate transaminase (EC 2.6.1.7), AADAT (Q8N5Z0). Source: Substrate specificity and structure of human aminoadipate aminotransferase/kynurenine aminotransferase II (PMID 18620547).
  reverse direction; cofactor Pyridoxal phosphate; rate law Michaelis-Menten; recombinant; pH 7.4, 37 °C; kcat/Km(L-Glutamate) 1978 M^-1 s^-1, concentration(Pyridoxal phosphate) 4e-05 M, kcat 3.083 ± 0.2467 s^-1, concentration(L-Glutamate) 0.00047 to 0.03 M, concentration(unknown compound) 0.04 mg/ml, concentration(Glyoxylate) 0.03 M, Km(L-Glutamate) 0.0016 ± 0.0004 M

Reaction: Glycine + 2-Oxoglutarate <-> L-Glutamate + Glyoxylate (SABIO-RK)